MNXR121865: gamma-glutamyltransferase

Reaction: a proteinogenic amino acid (MNXM1075) + glutathione (MNXM490899) = L-cysteinylglycine (MNXM683) + an alpha-(gamma-L-glutamyl)-L-amino acid (MNXM730664)
Not balanced or not checked.
Compounds:
- a proteinogenic amino acid (MNXM1075; metacycM:Amino-Acids-20), C2H4NO2*, charge 0, SMILES [*][C@H]([NH3+])C(=O)[O-]
- glutathione (MNXM490899; chebi:57925), C10H16N3O6S, charge -1, SMILES [NH3+][C@@H](CCC(=O)N[C@@H](CS)C(=O)NCC(=O)[O-])C(=O)[O-]
- L-cysteinylglycine (MNXM683; chebi:61694), C5H10N2O3S, charge 0, SMILES [NH3+][C@@H](CS)C(=O)NCC(=O)[O-]
- an alpha-(gamma-L-glutamyl)-L-amino acid (MNXM730664; chebi:71304), C7H10N2O5*, charge -1, SMILES [*][C@H](NC(=O)CC[C@H]([NH3+])C(=O)[O-])C(=O)[O-]
EC numbers: 2.3.2.2 (gamma-glutamyltransferase)

The same reaction in each source database:
- MetaCyc RXN-6601: glutathione + a proteinogenic amino acid => an alpha-(gamma-L-glutamyl)-L-amino acid + L-cysteinylglycine
